Organism: Staphylococcus aureus (strain Mu50 / ATCC 700699)

Sub-pathway: 1,4-dihydroxy-2-naphthoate from chorismate
Step 2 of 7: 2-succinyl-5-enolpyruvyl-6-hydroxy-3-cyclohexene-1-carboxylate synthase, gene menD (SAV1043), UniProt Q99V50, EC 2.2.1.9
  isochorismate + 2-oxoglutarate + H(+) = 5-enolpyruvoyl-6-hydroxy-2-succinyl-cyclohex-3-ene-1-carboxylate + CO2 [RHEA:25593]
  Cofactors: Mg(2+), Mn(2+), thiamine diphosphate
  Function: Catalyzes the thiamine diphosphate-dependent decarboxylation of 2-oxoglutarate and the subsequent addition of the resulting succinic semialdehyde-thiamine pyrophosphate anion to isochorismate to yield 2-succinyl-5-enolpyruvyl-6-hydroxy-3-cyclohexene-1-carboxylate (SEPHCHC).
  Evidence for the pathway: by sequence model
Step 5 of 7: 2-succinylbenzoate--CoA ligase, gene menE (SAV1797), UniProt P63525, EC 6.2.1.26
  2-succinylbenzoate + ATP + CoA = 2-succinylbenzoyl-CoA + AMP + diphosphate [RHEA:17009]
  Function: Converts 2-succinylbenzoate (OSB) to 2-succinylbenzoyl-CoA (OSB-CoA).
  Evidence for the pathway: by sequence model
Step 6 of 7: 1,4-dihydroxy-2-naphthoyl-CoA synthase, gene menB (SAV1045), UniProt Q99V48, EC 4.1.3.36
  2-succinylbenzoyl-CoA + H(+) = 1,4-dihydroxy-2-naphthoyl-CoA + H2O [RHEA:26562]
  Cofactors: hydrogencarbonate
  Function: Converts o-succinylbenzoyl-CoA (OSB-CoA) to 1,4-dihydroxy-2-naphthoyl-CoA (DHNA-CoA).
  Evidence for the pathway: by sequence model

Pathway: 1,4-dihydroxy-2-naphthoate biosynthesis (quinol/quinone metabolism) in Staphylococcus aureus (strain Mu50 / ATCC 700699).
